Compound: Isonicotinic acid
KEGG compound C07446

[Properties]
- Formula: C6H5NO2
- Exact mass: 123.0320
- Mol weight: 123.11

[Reactions]
- N-Acetylisoniazid + H2O <=> Acetylhydrazine + Isonicotinic acid (R08249, EC 3.1.1.1, 3.5.1.-)
- Isoniazid + H2O <=> Isonicotinic acid + Hydrazine (R08251, EC 3.1.1.1, 3.5.1.-)
- Isonicotinic acid + Glycine <=> Isonicotinylglycine (R08252)

[Pathways]
- Drug metabolism - other enzymes (map00983)

[Cross-references]
- CAS: 55-22-1
- PubChem: 9649
- ChEBI: 6032
- PDB-CCD: S3V[PDBj]
- J-GLOBAL: J4.559D
